Pathway figure: Alpha-Linolenic Acid from Zanthoxylum Seed Powder Regulates Fatty Acid Metabolism and Influences Meat Quality of Pekin Duck via the ADIPOQ/AMPK/CPT‑1 Pathway
Paper: Alpha-Linolenic
Acid from Zanthoxylum Seed Powder Regulates Fatty
Acid Metabolism
and Influences Meat Quality of Pekin Duck via the ADIPOQ/AMPK/CPT‑1
Pathway. Yingjie Cai, et al. J Agric Food Chem. 2025 Jun 03;73(23). PMC12164340, F6
Candidate Homo sapiens genes, from OCR of the figure and alias matching: ADIPOQ, FABP5, CD36, LPL

Caption: Signaling pathway map of ALA from Zanthoxylum seed powder regulating duck fatty acid metabolism
